IL1B (Homo sapiens): relations recorded in Comparative Toxicogenomics Database (part 1 of 3)
Pathway Commons computed the links between genes from records about chemicals. Many just mean that two genes share a chemical or a treatment in the cited papers.

IL1B catalyses a step that follows the step catalysed by ABCB6 [PMID 21266531]; ABCC4 [PMID 28885828]; ACE [PMID 11882577, 12681956, 14738173, 15180920, 17605605, 21878375 and 2 more]; ACO2; ADIPOQ [PMID 18931039]; ADRB2 [PMID 11882577, 12681956, 15180920, 17369603, 17605605, 21878375 and 2 more]; AGT [PMID 15123525, 16531806, 16940222, 17709902, 18550065, 18854758 and 10 more]; AHR [PMID 17669606, 21753779]; AKR1B1; AKR7A2 [PMID 22001351]; ANXA1 [PMID 11882577, 12681956, 15180920, 17605605, 21777521, 21878375 and 2 more]; APEX1 [PMID 23370007]; APP [PMID 19464278, 21706413]; AR [PMID 17325745]; ATG5 [PMID 31926197]; ATP13A2 [PMID 22265822]; B2M [PMID 21864514]; BCL2 [PMID 23994555]; BECN1 [PMID 22869613]; BMI1 [PMID 21445297]; BRCA1 [PMID 22192953]; CASP3 [PMID 16945329]; CAT [PMID 10899936, 11882577, 12681956, 15180920, 15795063, 15855331 and 15 more]; CCL11 [PMID 12797483]; CCL5 [PMID 12797483].
IL1B catalyses a step that follows the step catalysed by CD28 [PMID 14607919]; CD40LG [PMID 22295117, 27634759]; CYP1A1 [PMID 17477947, 17669606, 35395335]; CYP2E1 [PMID 10498651, 18845238, 22222162]; CYP3A4 [PMID 21566342]; CYP3A5 [PMID 26302866]; DDAH2 [PMID 32135237]; DFFB [PMID 31401084]; DUSP1 [PMID 11882577, 12681956, 15180920, 17605605, 21878375, 21911040 and 2 more]; EGF [PMID 11882577, 12681956, 15180920, 17605605, 17805209, 21878375 and 3 more]; EGR1 [PMID 12517959]; ELANE [PMID 10843967, 11919081]; EPO [PMID 12200812, 17605605, 21954917, 23384249]; ESR2 [PMID 20463317]; FCER2 [PMID 11500085, 17605605, 21954917]; FGF20 [PMID 11882577, 12360478, 12681956, 15180920, 17605605, 21878375 and 2 more]; FN1 [PMID 17395008]; FTH1 [PMID 18931039]; GADD45G [PMID 23313378]; GCLC [PMID 32715377]; GCLM [PMID 32715377]; GLRX3; GSTM2 [PMID 10905636, 11882577, 12681956, 15180920, 17605605, 21878375 and 2 more]; GSTM3 [PMID 10905636, 11882577, 12681956, 15180920, 17605605, 21878375 and 2 more]; HBB [PMID 29255069].
IL1B catalyses a step that follows the step catalysed by HBEGF [PMID 19193634]; HIF1A [PMID 11882577, 12681956, 15180920, 17605605, 20042640, 21878375 and 2 more]; HMOX1 [PMID 11882577, 12681956, 12690112, 15180920, 17605605, 18842672 and 7 more]; HPGD [PMID 11882577, 12681956, 15180920, 17605605, 19584167, 21878375 and 2 more]; HRAS [PMID 22307971]; HSPD1 [PMID 20351780]; IFNB1 [PMID 16826196]; IFNG [PMID 10532951, 10903806, 10967106, 17605605, 19071154, 21954917]; IGF1 [PMID 20733350]; IL10 [PMID 7582491, 11882577, 12548226, 12681956, 15180920, 17605605 and 3 more]; IL18 [PMID 19561311]; IL1A [PMID 8218930, 11882577, 12681956, 15167967, 15180920, 17605605 and 4 more]; IL4 [PMID 27634759]; IL5 [PMID 12797483]; IL6 [PMID 12690112, 19961840, 20621171, 23318726]; KHK [PMID 19158351]; LAT2 [PMID 32587277]; LDHA [PMID 20133848]; LEP [PMID 11342529]; LGALS1 [PMID 20695460]; LGALS3 [PMID 23994248, 34894372]; MAP2K4 [PMID 16707465]; MFN2 [PMID 24898700]; MIR497 [PMID 21878650]; MT2A [PMID 16402917, 19433272].
IL1B catalyses a step that follows the step catalysed by MYC [PMID 17628013, 20620131]; NAMPT [PMID 20133848]; NCF1 [PMID 21742780]; NCF2 [PMID 22532027]; NFE2L1 [PMID 33838154]; NFE2L2 [PMID 21327864, 21753779, 22192953, 22546375, 23954465, 23994065 and 1 more]; NGB [PMID 23508993]; NOS2 [PMID 11882577, 12681956, 15180920, 17605605, 21147091, 21878375 and 3 more]; NOS3 [PMID 17605605, 21954917, 22134029]; NOX1 [PMID 22307971]; NOX4 [PMID 22433871, 27286880]; NR1I3 [PMID 32428594]; NRF1 [PMID 21401886]; ODC1 [PMID 21523861]; PAK1 [PMID 12855698]; PDGFA [PMID 11882577, 12681956, 15180920, 17605605, 19201774, 21878375 and 2 more]; PDGFB [PMID 11710721, 21251946]; PDGFRB [PMID 29857117]; PIK3R1 [PMID 28836394]; PINK1 [PMID 20547144]; PLD1 [PMID 11882577, 12681956, 15180920, 17605605, 17640750, 21878375 and 2 more]; PLD2 [PMID 11882577, 12681956, 15180920, 17605605, 17640750, 21878375 and 2 more]; PPARG [PMID 22108328]; PRDX1 [PMID 27517622]; PRDX6 [PMID 21166495].
IL1B catalyses a step that follows the step catalysed by PRKAA1 [PMID 16380484, 17916771, 19442239, 21145922]; PRKAA2 [PMID 21145922]; PRKN [PMID 15198987, 31926197]; PRNP [PMID 19697239]; PRODH [PMID 16303758]; PTGES [PMID 11882577, 12681956, 15180920, 17369862, 17605605, 19428335 and 4 more]; PTGES2 [PMID 11882577, 12681956, 15180920, 17605605, 21878375, 21954917 and 1 more]; PTGES3 [PMID 30204910]; PTGS1 [PMID 10231640, 10718109, 11882577, 12681956, 14508638, 15180920 and 7 more]; PTGS2 [PMID 7575673, 8621535, 8662662, 9266823, 9705326, 10231640 and 60 more]; PTK2 [PMID 21652541]; PTMA [PMID 19442654]; RAC1 [PMID 10973919, 12719791, 16150460, 17950325]; RNF7 [PMID 17240529]; S100A7 [PMID 18194266]; S100B [PMID 16376947, 17103373]; SELENOK [PMID 16962588]; SFRP5 [PMID 28834606]; SIRT1 [PMID 11882577, 12681956, 15180920, 17605605, 20844277, 21878375 and 3 more]; SIRT3 [PMID 27125970]; SNCA [PMID 15234109, 24452053, 27424009]; SOD1 [PMID 22129737]; SOD2 [PMID 11882577, 11929863, 12031898, 12361705, 12681956, 14514642 and 21 more]; STC1 [PMID 25370841]; STK17A [PMID 21489989].
IL1B catalyses a step that follows the step catalysed by TGFB1 [PMID 11710721, 14732287, 16242776, 21251946, 22129737, 30365941 and 2 more]; THPO [PMID 20523355]; TNF [PMID 1515551, 1993070, 9176145, 9576062, 10802230, 10843709 and 39 more]; TNFSF10 [PMID 20971099, 23711929]; TP53 [PMID 15059885, 15880691, 34822033]; TRAP1 [PMID 16927372]; TXN [PMID 17654042, 20812253]; TXNRD1 [PMID 29416738]; TYR [PMID 20685355]; UCP2 [PMID 12858170]; UROD [PMID 21270338]; USP39 [PMID 34822033]; VDAC1 [PMID 32546528]; VDAC2 [PMID 32546528]; VEGFA [PMID 11882577, 12681956, 12855698, 15180920, 17605605, 21681689 and 3 more]; XBP1 [PMID 21138464]; XDH [PMID 19158351].
IL1B catalyses a step that precedes the step catalysed by ABCB1 [PMID 12548226, 22464980]; ABCC4 [PMID 1515551, 7582491, 9266823, 11229466, 11854442, 12512699 and 27 more]; ABCC5 [PMID 11318944, 23978416]; AGT [PMID 7519435, 8903404, 8982730, 9312173, 9576743, 9698594 and 25 more]; AKR1C2 [PMID 8573067, 12548226]; AKR1C3 [PMID 12743569, 19751497, 20036328]; ALOX5 [PMID 11325678, 18759268]; APOA1 [PMID 20621171]; APP [PMID 1515551, 7582491, 9266823, 11229466, 11854442, 12512699 and 25 more]; CES1 [PMID 12548226, 21049984]; CES2 [PMID 12548226, 21049984]; CFTR [PMID 11318944, 23978416]; CGA [PMID 1515551, 7582491, 8904084, 9266823, 11229466, 11854442 and 29 more]; CGB3 [PMID 8904084, 17709599, 19541795]; CGB5 [PMID 8904084, 17709599, 19541795]; CGB8 [PMID 8904084, 17709599, 19541795]; CYP4A11 [PMID 1515551, 7582491, 9266823, 11229466, 11854442, 12512699 and 25 more]; EGFR [PMID 1515551, 7582491, 9266823, 11229466, 11854442, 12512699 and 25 more]; F2 [PMID 1515551, 7582491, 9266823, 11229466, 11854442, 12512699 and 25 more]; GPX1 [PMID 8428933, 10802230, 15184668]; GPX2 [PMID 8428933, 10802230]; GSTA1 [PMID 8886613, 9084911, 10802230, 15946636]; GSTA2 [PMID 9084911, 9877184, 10802230, 15946636]; GSTA4 [PMID 10802230, 14727915]; GSTM1 [PMID 6095330, 7826396, 8886613, 9084911, 9545290, 10802230 and 1 more].
IL1B catalyses a step that precedes the step catalysed by GSTM2 [PMID 8924604, 10802230, 10858281]; GSTM3 [PMID 9545290, 10802230]; GSTP1 [PMID 7826396, 8886613, 9877184, 10802230, 15231573]; GSTT1 [PMID 10802230, 14727918]; GSTZ1 [PMID 1846734, 10802230]; IFNB1 [PMID 12548226, 23507702]; IFNG [PMID 7519435, 8903404, 8982730, 9312173, 9576743, 9698594 and 23 more]; IGF2 [PMID 12548226, 23507702]; IL10 [PMID 12548226, 12743569, 19751497]; IL1A [PMID 1502195, 2458983, 12743569, 19751497, 21513769]; IL4 [PMID 1515551, 7582491, 9266823, 11229466, 11854442, 12512699 and 27 more]; INS [PMID 7519435, 8903404, 8982730, 9312173, 9576743, 9698594 and 23 more]; LDLR [PMID 12107554, 20621171]; LHB [PMID 8904084, 17709599, 23071612]; LYPLA2 [PMID 12548226, 25301951]; MPO [PMID 7519435, 8903404, 8982730, 9698594, 10802230, 11229466 and 17 more]; NOS3 [PMID 7519435, 8903404, 8982730, 9312173, 9576743, 9698594 and 22 more]; NPPA [PMID 2434734, 2931268, 12548226]; PLA2G4A [PMID 1515551, 7582491, 9266823, 11229466, 11854442, 12512699 and 25 more]; POMC [PMID 1321309, 11082157, 12548226, 15019247, 21466817, 22100847]; PTGS2 [PMID 1515551, 7582491, 9266823, 11229466, 11854442, 12512699 and 27 more]; PTH [PMID 15891005, 23747339]; SLC22A7 [PMID 12548226, 15901346]; SOD1 [PMID 10802230, 19243126]; SOD2 [PMID 10802230, 15964507, 16354686, 16619034, 17895890, 18930813 and 5 more].
IL1B catalyses a step that precedes the step catalysed by TNF [PMID 1515551, 1993070, 7519435, 7582491, 8903404, 8982730 and 52 more]; VDR [PMID 15883634, 16048257, 23747339].
IL1B changes the state of A1BG [PMID 1502195, 23896426]; A2M [PMID 1502195, 23896426]; ABCC1 [PMID 10802230, 15579473]; ADAMTS4; ADAMTS5; ADRB2 [PMID 1502195, 11752207, 16567806]; AGT [PMID 1502195, 23896426]; AHR [PMID 20511231]; AHSG [PMID 1502195, 23896426]; AKR1B1 [PMID 10802230, 11306073]; AKT1 [PMID 10802230, 30296409]; ALB [PMID 1502195, 10802230, 17034863, 23246481, 23791970, 23896426]; ALDOA [PMID 1502195, 14534351]; ALG2 [PMID 1502195, 18997320, 23747339]; ALOX5 [PMID 7577949, 23747339]; ALPP [PMID 16815919, 23747339]; AMBP [PMID 1502195, 23896426]; AMY1A [PMID 10802230, 32714076]; ANXA5 [PMID 11578147, 16076491, 23747339]; AOC1 [PMID 12072962, 23747339]; APCS [PMID 1502195, 23896426]; APLP1 [PMID 1502195, 24855651]; APLP2 [PMID 1502195, 24855651]; APOA1 [PMID 1502195, 20621171, 23896426]; APOA2 [PMID 1502195, 23896426].
IL1B changes the state of APOA4 [PMID 1502195, 23896426]; APOB [PMID 1502195, 23896426]; APOE [PMID 1502195, 23896426]; APOL1 [PMID 1502195, 23896426]; APP [PMID 1502195, 10802230, 15699049, 16266835, 16325427, 16404590 and 7 more]; AR [PMID 11956172, 12548226, 12676605]; ARHGDIB [PMID 12743569, 15843042, 19751497]; ARNT [PMID 1502195, 11739637]; ARRB2 [PMID 8904084, 17709599, 25191754]; AS3MT [PMID 10802230, 22955273, 25349987, 27721063]; ASPA [PMID 1502195, 17027983, 17194761]; ATF1 [PMID 1515551, 7582491, 9266823, 11229466, 11854442, 12164941 and 25 more]; ATF3 [PMID 1515551, 7582491, 9266823, 11229466, 11854442, 12512699 and 25 more]; ATF4 [PMID 10802230, 24515801]; ATM [PMID 10802230, 30296409]; ATP5PF [PMID 10802230, 11710721, 15949477, 16582018, 19281832, 19428335 and 2 more]; ATP7A [PMID 10802230, 21242307]; ATP7B [PMID 10802230, 21242307]; ATXN3 [PMID 1502195, 17300980]; BAX [PMID 1515551, 7582491, 9266823, 11229466, 11854442, 12512699 and 24 more]; BCL2 [PMID 10802230, 11710721, 16582018, 17136320, 19281832, 19428335 and 2 more]; BDKRB1 [PMID 1502195, 11880373, 17931716]; BECN1 [PMID 10802230, 20525898]; BGLAP; BID [PMID 1502195, 7519435, 8903404, 8982730, 9312173, 9576743 and 43 more].
IL1B changes the state of BRD4 [PMID 10802230, 24759736]; C1QB [PMID 1502195, 23896426]; C1QC [PMID 1502195, 23896426]; C1R [PMID 1502195, 23896426]; C1S [PMID 1502195, 23896426]; C3 [PMID 1502195, 23896426]; C4B [PMID 1502195, 23896426]; C4BPA [PMID 1502195, 23896426]; C4BPB [PMID 1502195, 23896426]; C5 [PMID 1502195, 23896426]; C6 [PMID 1502195, 23896426]; C8A [PMID 1502195, 23896426]; C8B [PMID 1502195, 23896426]; C8G [PMID 1502195, 23896426]; CALM1 [PMID 15381065, 15628869, 23747339]; CAPN1 [PMID 23747339, 31398423]; CARM1 [PMID 8904084, 17709599, 20360387]; CASP3 [PMID 1502195, 1515551, 7519435, 7582491, 8903404, 8982730 and 104 more]; CASP7 [PMID 7519435, 8903404, 8982730, 9312173, 9576743, 9698594 and 25 more]; CASP8 [PMID 10802230, 24515801]; CASP9 [PMID 1502195, 1515551, 7582491, 9266823, 10802230, 11229466 and 36 more]; CASR [PMID 23747339]; CAV1 [PMID 10802230, 21705337, 25512378]; CAVIN1 [PMID 10802230, 21705337]; CCL2 [PMID 1515551, 7582491, 9266823, 10802230, 10919993, 11229466 and 35 more].
IL1B changes the state of CCL21 [PMID 10802230, 33491125]; CCL25 [PMID 10802230, 33491125]; CCL26 [PMID 10802230, 33491125]; CCL3 [PMID 1515551, 7582491, 9266823, 11229466, 11854442, 12512699 and 25 more]; CCL4 [PMID 1515551, 7582491, 9266823, 11229466, 11854442, 12512699 and 25 more]; CCL5 [PMID 7519435, 8903404, 8982730, 9312173, 9576743, 9698594 and 25 more]; CCS [PMID 1502195, 15736924]; CD44 [PMID 11318944, 12402308, 19047049]; CD59 [PMID 10802230, 12361925, 17045307]; CDH1 [PMID 1502195, 10802230, 16844947, 18791180]; CDH5 [PMID 10802230, 24211779]; CDK5R1 [PMID 18242949, 23747339]; CDKN1A [PMID 10802230, 29486183]; CEBPB [PMID 9378980, 10802230]; CES1 [PMID 16282638, 20621171]; CFB [PMID 1502195, 23896426]; CFH [PMID 1502195, 23896426]; CFI [PMID 1502195, 23896426]; CHUK; CLU [PMID 1502195, 10802230, 21242307, 23896426]; CP [PMID 1502195, 17242517, 23747339, 23896426]; CPN1 [PMID 1502195, 23896426]; CPN2 [PMID 1502195, 23896426]; CREB1 [PMID 1515551, 7582491, 9266823, 11229466, 11854442, 12164941 and 25 more]; CSF2 [PMID 8398164, 10460758, 12548226, 15136573, 18759268, 23017228 and 1 more].
IL1B changes the state of CSNK2A1 [PMID 1502195, 22317921]; CTNNB1 [PMID 1502195, 10802230, 16844947, 24211779]; CXCL1 [PMID 10802230, 12231210, 33491125]; CXCL10 [PMID 1515551, 7519435, 7582491, 8903404, 8982730, 9266823 and 46 more]; CXCL5 [PMID 10802230, 32613381, 33491125]; CXCL6 [PMID 10802230, 33491125]; CXCL8 [PMID 1502195, 1515551, 7582491, 8398164, 8584542, 8969274 and 49 more]; CXCL9; CYCS [PMID 7519435, 8903404, 8982730, 9312173, 9576743, 9698594 and 26 more]; CYP19A1 [PMID 1515551, 7582491, 9266823, 11229466, 11854442, 12512699 and 27 more]; CYP3A4 [PMID 10802230, 18206979]; DCD [PMID 1502195, 23896426]; DDIT3 [PMID 1515551, 7582491, 9266823, 11229466, 11854442, 12512699 and 25 more]; DISC1 [PMID 8904084, 16293762, 17709599]; DKK4 [PMID 10802230, 33491125]; DSP [PMID 1502195, 23896426]; EDN1 [PMID 10802230, 14623829, 20021702]; EEF1A1 [PMID 1502195, 14534351]; EGFR; EIF4E [PMID 9545260, 10802230]; EIF4EBP1 [PMID 9545260, 10802230]; ELANE [PMID 20621171, 25920576]; ELK1; ENO1 [PMID 1502195, 14534351]; EP300 [PMID 1515551, 7582491, 9266823, 11229466, 11854442, 12512699 and 25 more].
IL1B changes the state of ESR1 [PMID 1502195, 8904084, 12548226, 12676605, 14640689, 17709599 and 1 more]; ESRRA [PMID 1515551, 7582491, 9266823, 11229466, 11854442, 12512699 and 25 more]; F12 [PMID 1502195, 23896426]; F13B [PMID 1502195, 23896426]; F2 [PMID 1502195, 23896426]; F3; F8 [PMID 11513607, 23747339]; FCN3 [PMID 1502195, 23896426]; FGA [PMID 1502195, 23896426]; FGF2 [PMID 8849686, 10802230, 23017228]; FGF7; FGFR1 [PMID 8849686, 10802230]; FN1 [PMID 1502195, 10802230, 15086456, 23896426]; FOS; GABBR1 [PMID 15627515, 23747339]; GABBR2 [PMID 15627515, 23747339]; GAPDH [PMID 1502195, 10802230, 14534351, 21827172]; GAST [PMID 9277405, 23747339]; GCLC [PMID 1502195]; GH1 [PMID 1502195, 12915731]; GLP1R [PMID 8904084, 17709599, 25191754]; GLRA1 [PMID 1502195, 16842826]; GRK2 [PMID 8904084, 17709599, 25191754]; GSK3B; GSN [PMID 1502195, 23896426].
IL1B changes the state of GSTA1 [PMID 10802230, 12147362]; GSTA3 [PMID 10802230, 15454730, 15595823]; GSTM1 [PMID 10802230, 22085405]; GSTZ1 [PMID 9396740, 10802230, 11327815, 12852784, 15173170]; GUCY1A1 [PMID 7519435, 8903404, 8982730, 9312173, 9576743, 9698594 and 21 more]; GUCY1B1 [PMID 7519435, 8903404, 8982730, 9312173, 9576743, 9698594 and 21 more]; H3-4; H4C1 [PMID 15382119]; H4C11 [PMID 15382119]; H4C12 [PMID 15382119]; H4C13 [PMID 15382119]; H4C14 [PMID 15382119]; H4C15 [PMID 15382119]; H4C16 [PMID 15382119]; H4C2 [PMID 15382119]; H4C3 [PMID 15382119]; H4C4 [PMID 15382119]; H4C5 [PMID 15382119]; H4C6 [PMID 15382119]; H4C8 [PMID 15382119]; H4C9 [PMID 15382119]; HBA1 [PMID 1502195, 23896426]; HBA2 [PMID 1502195, 23896426]; HBB [PMID 1502195, 23896426]; HBEGF [PMID 1502195, 12972402].
IL1B changes the state of HDAC1 [PMID 1502195, 16439135, 20511231]; HDAC3 [PMID 20511231]; HDAC4 [PMID 1502195, 16439135]; HDAC8 [PMID 1502195, 16681389]; HIF1A [PMID 1502195, 1515551, 7582491, 9266823, 11229466, 11739637 and 27 more]; HMGB1 [PMID 10802230, 17513788]; HMMR [PMID 11318944, 16864594]; HMOX1 [PMID 1502195, 10802230, 17244614, 21552291]; HP [PMID 1502195, 23896426]; HPGD [PMID 1515551, 7582491, 9266823, 11229466, 11854442, 12512699 and 25 more]; HPR [PMID 1502195, 23896426]; HPRT1 [PMID 7508562, 7519435, 8903404, 8982730, 9312173, 9576743 and 26 more]; HPX [PMID 1502195, 23896426]; HRAS [PMID 9345283, 10802230]; HRG [PMID 1502195, 23896426]; HRH2 [PMID 8904084, 17709599]; HRNR [PMID 1502195, 23896426]; HSD11B2 [PMID 12548226, 22273746]; HSD3B1 [PMID 12548226, 25526675]; HSF1 [PMID 1502195, 16460681, 17244614]; HSPA1A [PMID 1502195, 10802230, 16460681, 17244614, 17513788]; HSPB1; ICAM1 [PMID 1502195, 10802230, 16606632, 28214884]; IDO1 [PMID 7519435, 8903404, 8982730, 9312173, 9576743, 9698594 and 22 more]; IFNG [PMID 1502195, 7519435, 8903404, 8982730, 9312173, 9576743 and 29 more].
IL1B changes the state of IGF1 [PMID 1502195, 9648927]; IGF1R [PMID 1502195, 9648927]; IGF2 [PMID 1502195, 9648927]; IGFALS [PMID 1502195, 23896426]; IGFBP4; IGH [PMID 1502195, 23896426]; IGHA1 [PMID 1502195, 23896426]; IGHG1 [PMID 1502195, 23896426]; IGHG4 [PMID 1502195, 23896426]; IGHM [PMID 1502195, 23896426]; IGK [PMID 1502195, 23896426]; IGKV1-17 [PMID 1502195, 23896426]; IGKV3-20 [PMID 1502195, 23896426]; IGKV3D-15 [PMID 1502195, 23896426]; IGL [PMID 1502195, 23896426]; IGLV3-21 [PMID 1502195, 23896426]; IKBKB [PMID 1502195, 17029595]; IKBKG [PMID 10802230, 30296409]; IL10 [PMID 1502195, 7519435, 8903404, 8982730, 9312173, 9576743 and 28 more]; IL12A [PMID 1515551, 7528775, 7582491, 7594594, 8943050, 9038232 and 32 more]; IL12B [PMID 1515551, 7528775, 7582491, 7594594, 8943050, 9038232 and 32 more]; IL13 [PMID 1515551, 7582491, 9266823, 10802230, 11229466, 11854442 and 28 more]; IL18 [PMID 10802230, 18951874]; IL1R1 [PMID 10802230, 16354686]; IL2 [PMID 10802230, 11710721, 12548226, 16582018, 19281832, 19428335 and 6 more].
IL1B changes the state of IL22 [PMID 10802230, 33491125]; IL3 [PMID 1502195, 1530641]; IL4 [PMID 1515551, 7582491, 9266823, 10802230, 11229466, 11854442 and 27 more]; IL5 [PMID 1515551, 7519435, 7582491, 8903404, 8982730, 9266823 and 47 more]; IL6 [PMID 1502195, 1515551, 7582491, 8584542, 9266823, 9378980 and 47 more]; IL6ST [PMID 1502195, 10802230, 16606632, 33491125]; INHBA [PMID 8904084, 17636213, 17709599, 20074812]; INS [PMID 1502195, 16362452, 16969698, 31776611]; IRAK1 [PMID 8599092, 10217414, 11923871, 11960013, 12297423, 12721283 and 3 more]; ITGAM [PMID 7473568, 18759268]; ITGB1BP2 [PMID 23184943, 23747339]; ITGB2 [PMID 7473568, 18759268]; ITIH1 [PMID 1502195, 11318944, 16768462, 23747339, 23896426]; ITIH2 [PMID 1502195, 16768462, 23747339, 23896426]; ITIH3 [PMID 1502195, 23896426]; ITIH4 [PMID 1502195, 23896426]; JCHAIN [PMID 1502195, 23896426]; JUN; JUP [PMID 1502195, 23896426]; KEAP1 [PMID 10802230, 25742418]; KLK1 [PMID 7473517, 12548226]; KLK3 [PMID 1502195, 17253189]; KLKB1 [PMID 1502195, 23896426]; KNG1 [PMID 1502195, 23896426]; KRT1 [PMID 1502195, 23896426].
IL1B changes the state of KRT10 [PMID 1502195, 23896426]; KRT14 [PMID 1502195, 23896426]; KRT16 [PMID 1502195, 23896426]; KRT2 [PMID 1502195, 23896426]; KRT5 [PMID 1502195, 23896426]; KRT6A [PMID 1502195, 23896426]; KRT9 [PMID 1502195, 23896426]; LATS1 [PMID 1502195, 35027733]; LATS2 [PMID 1502195, 35027733]; LBP [PMID 1502195, 23896426]; LHB [PMID 10802230, 33491125]; LTB4R [PMID 7473568, 18759268]; LTB4R2 [PMID 11006272, 18759268]; LYZ [PMID 23355332]; MAP2K7 [PMID 10802230, 28939911]; MAP3K5 [PMID 10802230, 28939911]; MAP3K7; MAP3K8 [PMID 23017228]; MAPK1 [PMID 23017228, 25729217]; MAPK10; MAPK14; MAPK3 [PMID 23017228, 25729217]; MAPK8; MAPK9; MARCO [PMID 18836211, 23747339].
IL1B changes the state of MDM2 [PMID 1502195, 10802230, 16965791, 21552291]; MDM4 [PMID 1502195, 16965791]; MGMT [PMID 1502195, 12549918, 12974631]; MGP [PMID 18369157, 23747339]; MID1 [PMID 1502195, 16529770]; MIF [PMID 10802230, 33491125]; MMP1; MMP13; MMP2 [PMID 10802230, 11710721, 11929863, 15147517, 15531749, 16582018 and 7 more]; MMP3 [PMID 1502195, 12972402]; MMP9 [PMID 1502195, 1515551, 7582491, 9266823, 10802230, 11229466 and 34 more]; MT1A [PMID 1502195, 7519435, 8903404, 8982730, 9312173, 9576743 and 25 more]; MT2A [PMID 1459136, 1502195, 11087412, 15698955, 16460681, 17224279 and 1 more]; MT3 [PMID 1502195, 11087412, 11994011, 12081484, 12220637, 12405537 and 8 more]; MTF1 [PMID 1459136, 1502195, 16460681, 21883094]; MTOR [PMID 10802230, 30296409]; MYD88 [PMID 10802230, 16354686]; NFE2L2 [PMID 10802230, 24866057, 29486183]; NFKB1 [PMID 9360994, 9378980, 9973483, 10022265, 10373529, 10802230 and 4 more]; NFKBIA [PMID 1502195, 10802230, 14652683, 17029595, 21347231]; NGF; NME1 [PMID 1502195, 14534351]; NOS3 [PMID 10802230, 19105596]; NOTCH1 [PMID 10802230, 25108166]; NR1H4 [PMID 19445040, 30876886].
IL1B changes the state of NR2F2 [PMID 1515551, 7582491, 9266823, 11229466, 11854442, 12512699 and 25 more]; NR3C1 [PMID 11956172, 12548226, 15362971, 15705660, 15761029, 15883974 and 3 more]; NR5A1 [PMID 1515551, 7582491, 9266823, 11229466, 11854442, 12512699 and 25 more]; OCLN [PMID 11054866, 23747339]; ORM2 [PMID 1502195, 23896426]; P4HB [PMID 1502195, 14534351]; PARP1 [PMID 1502195, 1515551, 7519435, 7582491, 8903404, 8982730 and 91 more]; PCDH19 [PMID 18469813, 23747339]; PDE4B [PMID 8904084, 16293762, 17709599]; PDIA3 [PMID 1502195, 14534351]; PDPK1; PGLYRP2 [PMID 1502195, 14506276, 23896426]; PIK3C3 [PMID 10802230, 20525898]; PLA2G2A; PLG [PMID 1502195, 23896426]; PON1 [PMID 1502195, 23896426]; PPARA [PMID 10403814, 12009843, 15491415, 18759268]; PRDX1 [PMID 1502195, 14534351]; PRL [PMID 6197504, 8904084, 17709599, 20074812, 23747339]; PRLR [PMID 1502195, 6197504, 12915731, 23747339]; PRNP [PMID 10802230, 11710721, 16582018, 19281832, 19428335, 19697239 and 2 more]; PROCR; PSPH [PMID 1502195, 14534351]; PTGDR [PMID 1515551, 7582491, 9266823, 9579725, 11229466, 11854442 and 26 more]; PTGDR2 [PMID 12743569, 16256979, 19751497, 21355602, 30102254].
IL1B changes the state of PTGER1 [PMID 1515551, 7582491, 9266823, 11229466, 11854442, 12512699 and 25 more]; PTGER2 [PMID 1515551, 7582491, 9266823, 11229466, 11854442, 12512699 and 26 more]; PTGER3 [PMID 1515551, 7582491, 9266823, 11229466, 11854442, 12512699 and 26 more]; PTGS2 [PMID 1515551, 7582491, 9266823, 11229466, 11854442, 12164941 and 25 more]; PTK2 [PMID 1502195, 1515551, 7519435, 7582491, 8903404, 8904084 and 146 more]; PZP [PMID 1502195, 23896426]; RAP1B [PMID 8904084, 17709599, 21693435]; RELA [PMID 9360994, 9378980, 9973483, 10022265, 10373529, 10802230 and 6 more]; RYR1 [PMID 15381065, 15628869, 23747339]; S100A13 [PMID 16766622, 23747339]; S100A2 [PMID 1502195, 17050004, 17239974, 23747339]; S100A7 [PMID 1502195, 23896426]; S100A8 [PMID 1502195, 17050004, 23747339]; S100A9 [PMID 1502195, 17050004, 23747339]; SELE [PMID 10802230, 28214884]; SELENOP [PMID 1502195, 23896426]; SEMG1 [PMID 1502195, 16582407]; SEMG2 [PMID 1502195, 17253189]; SERPINA1 [PMID 1502195, 23896426]; SERPINA3 [PMID 1502195, 23896426]; SERPINA4 [PMID 1502195, 23896426]; SERPINA5 [PMID 1502195, 17253189]; SERPINA6 [PMID 1502195, 23896426]; SERPINB1 [PMID 12548226, 25447644]; SERPIND1 [PMID 1502195, 23896426].
IL1B changes the state of SERPINE1 [PMID 11681624, 16354686, 21211511]; SHBG [PMID 1502195, 23896426]; SIRT1 [PMID 1515551, 7582491, 9266823, 10802230, 11229466, 11854442 and 27 more]; SIVA1 [PMID 1502195, 16683188]; SLC15A1 [PMID 1502195, 21712612]; SLC39A7 [PMID 1502195, 22317921]; SLC5A1 [PMID 1502195, 20073493]; SLCO1B1 [PMID 30876886, 31254566]; SOD1 [PMID 1502195, 10802230, 15096637, 15620721, 16583143, 17888947 and 4 more]; SP1 [PMID 1502195, 10802230, 19105596, 20073493]; SPP1 [PMID 10802230, 33491125]; SRC; SREBF1 [PMID 20621171, 30140005]; SREBF2 [PMID 10802230, 18032389]; STAR [PMID 1515551, 7582491, 9266823, 11229466, 11854442, 12512699 and 25 more]; STAT1; SUGT1 [PMID 23184943, 23747339]; TBXA2R [PMID 11530235, 16529823, 18158556, 19751497]; TF [PMID 1502195, 17034863, 23896426]; TFF1 [PMID 8904084, 17709599, 20360387]; TGFB1 [PMID 16354686, 19268487, 21211511]; TGFB2; TGFB3; TJP1 [PMID 11054866, 23747339]; TK1 [PMID 7519435, 8903404, 8982730, 9312173, 9576743, 9698594 and 23 more].
IL1B changes the state of TNF [PMID 1502195, 1515551, 2107032, 7519435, 7539275, 7582491 and 66 more]; TNFAIP3 [PMID 1502195, 21035309]; TNFAIP6 [PMID 11318944, 12401803, 16768462, 23747339]; TNFRSF1A [PMID 10802230, 15550384, 33491125]; TNFSF13B [PMID 10802230, 33491125]; TNNC1 [PMID 18212018, 23747339]; TP53 [PMID 1502195, 1515551, 7582491, 9266823, 10802230, 11229466 and 41 more]; TP73 [PMID 1502195, 17170001]; TPI1 [PMID 1502195, 14534351]; TRAF1 [PMID 1502195, 21035309]; TRAF6 [PMID 10802230, 12721283, 14661019, 16354686, 19903815]; TTR [PMID 1502195, 17630783, 23896426]; TUFM [PMID 1502195, 14534351]; UMOD [PMID 23747339, 35263610]; VCAM1 [PMID 10802230, 28214884]; VDAC1 [PMID 10802230, 20937774, 28343033]; VDAC2 [PMID 10802230, 29229420]; VEGFA [PMID 1502195, 1515551, 7582491, 9266823, 10802230, 11229466 and 31 more]; VTN [PMID 1502195, 23896426]; WNT5A [PMID 23747339, 24658506]; WT1 [PMID 1515551, 7582491, 9266823, 11229466, 11854442, 12512699 and 25 more]; XBP1 [PMID 10802230, 23885834]; XPA [PMID 1502195, 10783332, 15265038, 17512921, 28552776].
IL1B controls consumption of chelidonine [PMID 10802230]; diaziquone [PMID 10802230]; diquat [PMID 10802230, 16354686, 21211511]; ethanol [PMID 7519435, 8903404, 8982730, 9698594, 10802230, 11229466 and 22 more]; glycosaminoglycan [PMID 18200630]; menadione [PMID 16354686]; paraquat [PMID 10802230, 16354686, 21211511]; prostaglandin D2 [PMID 12548226].
IL1B controls expression of A4GALT; ACADSB [PMID 32613381]; ACAN [PMID 26526931]; ADIPOQ; ALB [PMID 20621171]; AQP4 [PMID 20217200]; AREG [PMID 23625689]; ATG5; BAX; BCL2 [PMID 21382956]; BGLAP [PMID 22155307]; BMP2 [PMID 22155307]; C1R; C1S; C3; C4A; CASP3; CAT [PMID 8317554]; CAV1; CCL2 [PMID 21878375, 32613381]; CCL20 [PMID 19273625]; CCL4; CCL5 [PMID 21878375, 32613381]; CCL8; CCR4.
IL1B controls expression of CCR5; CCR6 [PMID 19273625]; CCR7 [PMID 18952292]; CD274; CD36 [PMID 32613381]; CD46; CD55; CDKN1A; CFTR; CLDN4; COL1A1; COL2A1 [PMID 23406266, 26526931]; CPT1A [PMID 32613381]; CRP [PMID 17884346]; CSF1; CSF2; CSF3; CTNNB1; CX3CL1; CXCL5 [PMID 32613381]; CXCL6; CXCL8 [PMID 14676436, 21878375, 24609059]; CYP1A1 [PMID 20106948, 23625689, 31776611]; CYP2B6 [PMID 15382119]; CYP2C9 [PMID 15382119].
IL1B controls expression of CYP3A4 [PMID 15382119]; CYP4F11; DEFB4A; DIO1; DUSP1; ELOVL6 [PMID 32613381]; EPAS1 [PMID 23406266]; EREG [PMID 23625689]; F3; FOS; GFAP [PMID 20217200]; GLB1; GPX4 [PMID 14642406]; GSK3B; GSTA1 [PMID 15382119]; GSTA2 [PMID 15382119]; HAS2; HIF1A; HMGB1; HMOX1 [PMID 20217200, 21954917]; HP; ICAM1 [PMID 14762100, 21878375]; IFNG; IFNGR1 [PMID 21878375]; IL10 [PMID 22155307].
IL1B controls expression of IL12B [PMID 10614771]; IL17F; IL1A [PMID 21878375]; IL33 [PMID 35776887]; IL6 [PMID 20106948, 20511231, 21878375]; INHBA [PMID 17636213]; ITGB1; JUN; MCL1; MIR337; MMP1; MMP12; MMP13 [PMID 26526931]; MMP14 [PMID 18570937]; MMP2; MMP3 [PMID 18570937]; MMP9; MT2A; MUC1 [PMID 18952292]; MUC5AC; NFKB1 [PMID 21878375, 32613381]; NFKB2 [PMID 21878375]; NFKBIA [PMID 11835394, 21878375]; NFKBIZ [PMID 20511231]; NOD2 [PMID 21878375].
IL1B controls expression of NOS2 [PMID 9698594, 17605605, 20217200]; NOS3; NPHS1; NR1H3; NRG1; PAPPA; PDGFA [PMID 23625689]; PLA2G2A [PMID 21878375]; PPARA [PMID 32613381]; PPARD [PMID 32613381]; PPARG [PMID 32613381]; PTGES [PMID 17605605]; PTGS2 [PMID 11527419, 12743569, 14762100, 15225597, 17605605, 22549761 and 1 more]; RELA [PMID 32613381]; RIPK2; RORC; RUNX2 [PMID 22155307]; SAA1; SCD [PMID 32613381]; SELE [PMID 10822086, 14762100]; SERPINB9 [PMID 12177049]; SERPINE1; SKP2; SLCO1B1 [PMID 15382119]; SOD1 [PMID 8317554].
IL1B controls expression of SOD2 [PMID 8317554, 21878375]; SOX9 [PMID 23406266, 26526931]; TERT [PMID 21954917]; TET3; TGFB1; THRB; TIMP3 [PMID 17605605]; TJP1; TNF [PMID 21878375, 23406266]; TNFAIP3; TNFRSF11B; TNFSF11; TP53; TYMP; UGT1A1 [PMID 15382119]; VCAM1; VEGFA.
IL1B controls production of 3',5'-cyclic AMP [PMID 8904084, 17709599]; 3',5'-cyclic GMP [PMID 14762100]; 3-nitrotyrosine [PMID 9698594]; 8-epi-prostaglandin F2alpha [PMID 11530235, 16529823, 19751497]; N-hexadecanoylsphingosine [PMID 27556861]; cortisol [PMID 12548226]; dehydroepiandrosterone sulfate [PMID 12548226]; glutathione [PMID 10802230]; hyaluronic acid [PMID 11318944]; hydrogen peroxide [PMID 10802230]; leukotriene B4 [PMID 18759268]; lipid [PMID 20621171]; nitrates [PMID 8904084, 9698594]; nitric oxide [PMID 7519435, 8903404, 8982730, 9312173, 9576743, 9698594 and 21 more]; nitrites [PMID 8904084, 9436821, 10532951, 10903806, 10967106, 18077487 and 1 more]; nitrogen dioxide [PMID 27640071]; prostaglandin [PMID 11457450]; prostaglandin D2 [PMID 12743569, 19751497]; prostaglandin E2 [PMID 1515551, 7582491, 9266823, 11229466, 11854442, 12512699 and 24 more]; prostaglandin F2alpha [PMID 12548226]; reactive oxygen species [PMID 10802230, 11710721, 16582018, 19281832, 19428335, 20621171 and 1 more]; superoxide [PMID 16354686, 21211511]; thromboxane B2 [PMID 15337628].